Fance mouse PMID:27486799
GO-CAM causal activity model. Organism: Mus musculus.

Activities in causal order:
1. activity of Fance [mutant phenotype: PMID 27486799]
   is causally upstream of or within step 2 (cell maturation) [mutant phenotype: PMID 27486799]

2. cell maturation
   occurs in: germ cell [PMID 27486799]; testis [PMID 27486799]

3. activity of Fance [mutant phenotype: PMID 27486799]
   is causally upstream of or within single fertilization [mutant phenotype: PMID 27486799]

4. activity of Fance [mutant phenotype: PMID 27486799]
   is causally upstream of or within male gonad development [mutant phenotype: PMID 27486799]

5. activity of Fance [mutant phenotype: PMID 27486799]
   is causally upstream of or within spermatogenesis [mutant phenotype: PMID 27486799]

6. activity of Fance [direct assay: PMID 27486799]
   occurs in: nuclear periphery [PMID 27486799]

Gene products: Fance